5 reactions in ModelSEED biochemistry, ordered through shared intermediates.

1. rxn41716 | unnamed reaction | 7 NADPH + 15 H+ + 2 Malonyl-CoA + Ethylmalonyl-CoA => 3 H2O + 7 NADP + 8 CoA + 8 CO2 + Tylactone
2. rxn43987 | unnamed reaction | dTDP-alpha-D-desosamine + Tylactone <=> H+ + dTDP + 20-deoxo-20-dihydro-12,13-deepoxyrosamicin | dG'0 -4.8 +/- 0.7 kcal/mol (eQuilibrator)
3. rxn43381 | unnamed reaction | NADPH + O2 + H+ + 20-deoxo-20-dihydro-12,13-deepoxyrosamicin => H2O + NADP + 20-deoxo-20-dihydrorosamicin
4. rxn45487 | unnamed reaction | NADPH + O2 + H+ + 20-deoxo-20-dihydrorosamicin => H2O + NADP + 20-dihydrorosamicin
5. rxn47272 | unnamed reaction | NADPH + O2 + H+ + 20-dihydrorosamicin => 2 H2O + NADP + rosamicin

Name of this MetaCyc pathway: rosamicin biosynthesis
Classes: Macrolide Antibiotic Biosynthesis; Antibiotic Biosynthesis; Secondary Metabolite Biosynthesis